A compound

Properties
Formula: C21H24N2O3
Exact mass: 352.1787
Mol weight: 352.43

Reactions
(3R)-3-Hydroxy-2,3-dihydrotabersonine + Acceptor <=> this compound + Reduced acceptor (R11802, EC 1.1.99.41)
Tabersonine + [Reduced NADPH---hemoprotein reductase] + Oxygen <=> this compound + [Oxidized NADPH---hemoprotein reductase] + H2O (R11811, EC 1.14.14.50)

Pathways
Indole alkaloid biosynthesis (map00901)
Biosynthesis of secondary metabolites (map01110)

Name of this compound: (3R)-3-Hydroxy-1,2-didehydro-2,3-dihydrotabersonine
KEGG compound C21683

Cross-references
PubChem: 350078260
